lactucaxanthin biosynthesis

Source: MetaCyc pathway diagram

Processes:
1. δ-carotene => ε-carotene
   catalysed by: lycopene ε-cyclase
2. A(H2) + ε-carotene + O2 => A + 3-hydroxy-ε,ε-carotene + H2O
3. O2 + A(H2) + 3-hydroxy-ε,ε-carotene => H2O + lactucaxanthin + A

Identifier: PWY-5175
